Gene set: KEGG_HOMOLOGOUS_RECOMBINATION
Species: Arabidopsis thaliana
Database: PlantGSEA
Description: Homologous recombination
Collection: other

Genes (26):
AT1G10590 AT2G01440 AT2G32000 AT3G18580 AT4G19130 AT5G63960 BRCA2B DSS1(I) DSS1(V) MRE11 MUS81 POLD2 POLD3 POLD4 RAD50 RAD51 RAD51B RAD54 RECA2 RECQ4A RPA1A RPA2 RPA32B TOP3A XRCC2
XRCC3
